beta-myrcene
Stomoxys calcitrans, Comparative Toxicogenomics Database, MeSH C008574

Effects on cell and tissue processes:
- beta-myrcene results in increased response to odorant, in Arthropod Antennae (PMID 23564737)
